PLK2 and PLK4 events

Organism: Homo sapiens
Source: NCI-Nature Pathway Interaction Database plk2_4pathway

Outcomes:
- regulation of centriole replication: activated by: PLK4
- regulation of centriole replication: activated by: PLK2 {active}

Members (2): PLK2, PLK4